5'-(N(7)-methyl 5'-triphosphoguanosine)-[mRNA] diphosphatase
Rhea reaction RHEA:65388

Enzyme classification: EC 3.6.1.59, 5'-(N(7)-methyl 5'-triphosphoguanosine)-[mRNA] diphosphatase
Equation: a 5'-end (N(7)-methyl 5'-triphosphoguanosine)-ribonucleoside in mRNA + H2O = a 5'-end diphospho-ribonucleoside in mRNA + N(7)-methyl-GMP + 2 H(+)
Participants:
- a 5'-end (N(7)-methyl 5'-triphosphoguanosine)-ribonucleoside in mRNA: GENERIC:17167; reactive part a 5'-(N(7)-methyl 5'-triphosphoguanosine)-ribonucleoside residue (CHEBI:156461)
- H2O [water]: CHEBI:15377; formula H2O, charge 0; SMILES O
- a 5'-end diphospho-ribonucleoside in mRNA: GENERIC:17165; reactive part a 5'-diphospho-ribonucleoside residue (CHEBI:167616)
- N(7)-methyl-GMP [7-methylguanosine 5'-phosphate(1−)]: CHEBI:58285; formula C11H15N5O8P, charge -1; SMILES C[n+]1cn([C@@H]2O[C@H](COP(=O)([O-])[O-])[C@@H](O)[C@H]2O)c2nc(N)[nH]c(=O)c21
- 2 x H(+) [hydron]: CHEBI:15378; formula H, charge 1; SMILES [H+]
Reaction SMILES (left to right): *O[C@H]1[C@@H](O)[C@H](*)O[C@@H]1COP(=O)([O-])OP(=O)([O-])OP(=O)([O-])OC[C@H]1O[C@@H](N2C=[N+](C)C3=C2N=C(N)NC3=O)[C@H](O)[C@@H]1O.[H]O[H]>>*O[C@H]1[C@@H](O)[C@H](*)O[C@@H]1COP(=O)([O-])OP(=O)([O-])[O-].C[N+]1=CN([C@@H]2O[C@H](COP(=O)([O-])[O-])[C@@H](O)[C@H]2O)C2=C1C(=O)NC(N)=N2.[H+].[H+]
Status: approved, chemically balanced.
Gene Ontology function: GO:0140932 5'-(N(7)-methyl 5'-triphosphoguanosine)-[mRNA] diphosphatase activity
Cross-references: MetaCyc RXN-12826; KEGG R04368
General form of 1 reaction(s):
- a 5'-end (N(7)-methyl 5'-triphosphoguanosine)-(purine-ribonucleoside) in mRNA + H2O = N(7)-methyl-GMP + a 5'-end diphospho-(purine-ribonucleoside) in mRNA + 2 H(+) (RHEA:37099)

Enzymes curated in Swiss-Prot (13 proteins, 9 organisms):
- Ascaris suum (Pig roundworm) (Ascaris lumbricoides): m7GpppX diphosphatase (D3K0N9; experimental; PMID:22985415)
- Caenorhabditis elegans: dcs-1, m7GpppX diphosphatase (G5EFS4; experimental; PMID:12871939, PMID:15383679, PMID:22985415)
- Homo sapiens (Human): NUDT3, Diphosphoinositol polyphosphate phosphohydrolase 1 (O95989; experimental; PMID:32727897); DCPS, m7GpppX diphosphatase (Q96C86; experimental; PMID:15273322, PMID:15383679, PMID:18839960, PMID:22985415)
- Mus musculus (Mouse): Dcps, m7GpppX diphosphatase (Q9DAR7; by similarity); Nudt3, Diphosphoinositol polyphosphate phosphohydrolase 1 (Q9JI46; experimental; PMID:23353937)
- Saccharomyces cerevisiae (strain ATCC 204508 / S288c) (Baker's yeast): DCS1, m7GpppX diphosphatase (Q06151; experimental; PMID:15273322, PMID:22985415)
- Schizosaccharomyces pombe (strain 972 / ATCC 24843) (Fission yeast): nhm1, m7GpppX diphosphatase (Q9P7C9; experimental; PMID:12366830)
- Bos taurus (Bovine): NUDT3, Diphosphoinositol polyphosphate phosphohydrolase 1 (A2VE79; by similarity); DCPS, m7GpppX diphosphatase (Q8MJJ7; by similarity)
- Rattus norvegicus (Rat): Nudt3, Diphosphoinositol polyphosphate phosphohydrolase 1 (Q566C7; by similarity); Dcps, m7GpppX diphosphatase (Q8K4F7; by similarity)
- Sus scrofa (Pig): DCPS, m7GpppX diphosphatase (Q8MIZ3; by similarity)

Literature: PMID:12871939, PMID:16963086, PMID:18839960, PMID:15383679, PMID:22985415, PMID:12366830, PMID:14523240, PMID:15273322, PMID:15769464, PMID:18441014
